Pathway figure: Complex combination of COVID-19 and diabetes: pleiotropic changes in glucose metabolism
Paper: The complex combination of COVID-19 and diabetes: pleiotropic changes in glucose metabolism. Abdolkarim Mahrooz, et al. Endocrine. 2021 Apr 22 :1-9. PMC8060688, F1
Candidate Mus musculus genes, from OCR of the figure and alias matching: Irf5, Pdc, Cle

Caption: In mammalian cells, SARS-CoV-2 shifts cellular metabolism from oxidative phosphorylation to glycolysis, which results in a decrease in ATP generation. The key rate-limiting enzymes in glycolysis, including PKM2 and HK2, were upregulated in COVID-19. The decreased PDC can lead to an uncoupling between glycolysis and TCA, which would induce intracellular acidosis and energy depletion. Under an anaerobic condition in COVID-19, the depletion of GSH from the pentose phosphate pathway’s blockage could cause oxidative damage by SARS-CoV-2. The new virus elevates the hexosamine biosynthetic pathway, which would result in massive amounts of IRF5. IRF5 involves worsening pro-inflammatory pathways that ultimately lead to hyper inflammation, a cytokine storm, and multiorgan failure. GSH, glutathione; HK2, hexokinase 2; IRF5, interferon regulatory factor-5; LDH, lactate dehydrogenase; NADPH, nicotinamide adenine dinucleotide phosphate; PDC, pyruvate dehydrogenase complex; PEP, phosphoenolpyruvate; PDK, pyruvate dehydrogenase kinase; PKM2, pyruvate kinase isozyme M2; TCA, tricarboxylic acid
